Ensituximab (USAN/INN)
KEGG drug D09898

Properties:
  Formula: C6342H9800N1678O1985S46
  Exact mass: 142698.4643
  Mol weight: 142786.80
  Type: Peptide Monoclonal antibody
  Sequence: (Heavy chain) QVQLKESGPD LVAPSQSLSI TCTVSGFSLS KFGVNWVRQP PGKGLEWLGV IWGDGSTSYN SGLISRLSIS KENSKSQVFL KLNSLQADDT ATYYCVKPGG DYWGHGTSVT VSSASTKGPS VFPLAPSSKS TSGGTAALGC LVKDYFPEPV TVSWNSGALT SGVHTFPAVL QSSGPYSLSS VVTVPSSSLG TQTYICNVNH KPSNTKVDKK VEPKSCDKTH TCPPCPAPEL LGGPSVFLFP PKPKDTLMIS RTPEVTCVVV DVSHEDPEVK FNWYVDGVEV HNAKTKPREE QYNSTYRVVS VLTVLHQDWL NGKEYKCKVS NKALPAPIEK TISKAKGQPR EPQVYTLPPS RDELTKNQVS LTCLVKGFYP SDIAVEWESN GQPENNYKTM PPVLDSDGSF FLYSKLTVDK SRWQQGNVFS CSVMHEALHN HYTQKSLSLS PGK (Light chain) QVVLTQSPVI MSASPGEKVT MTCSASSSIS YMYWYQQKPG TSPKRWIYDT SKLASGVPAR FSGSGSGTSY SLTISNMEAG DAATYYCHQR DSYPWTFGGG TNLEIKRTVA APSVFIFPPS DEQLKSGTAS VVCLLNNFYP REAKVQWKVD NALQSGNSQE SVTEQDSKDS TYSLSSTLTL SKADYEKHKV YACEVTHQGL SSPVTKSFNR GEC (Disulfide bridge: H22-H95, H140-H196, H257-H317, H363-H421, H222-H'222, H225-H'225, L23-L87, L133-L193, H216-L213)

Efficacy:
  Antineoplastic

Cross-references:
  CAS: 1092658-06-4
  PubChem: 124490611
